UDP-N-acetyl-alpha-D-glucosamine biosynthesis in Cellvibrio japonicus (strain Ueda107) (Pseudomonas fluorescens subsp. cellulosa)

Class: Nucleotide-sugar biosynthesis

Sub-pathway: N-acetyl-alpha-D-glucosamine 1-phosphate from alpha-D-glucosamine 6-phosphate (route II)
Step 2 of 2: Bifunctional protein GlmU, gene glmU (CJA_3806), UniProt B3PIS4, EC 2.7.7.23, 2.3.1.157
  alpha-D-glucosamine 1-phosphate + acetyl-CoA = N-acetyl-alpha-D-glucosamine 1-phosphate + CoA + H(+) [RHEA:13725]
  N-acetyl-alpha-D-glucosamine 1-phosphate + UTP + H(+) = UDP-N-acetyl-alpha-D-glucosamine + diphosphate [RHEA:13509]
  Cofactors: Mg(2+)
  Location: Cytoplasm
  Evidence for the pathway: by sequence model

Sub-pathway: UDP-N-acetyl-alpha-D-glucosamine from N-acetyl-alpha-D-glucosamine 1-phosphate
Step 1 of 1: Bifunctional protein GlmU, gene glmU (CJA_3806), UniProt B3PIS4, EC 2.7.7.23, 2.3.1.157
  alpha-D-glucosamine 1-phosphate + acetyl-CoA = N-acetyl-alpha-D-glucosamine 1-phosphate + CoA + H(+) [RHEA:13725]
  N-acetyl-alpha-D-glucosamine 1-phosphate + UTP + H(+) = UDP-N-acetyl-alpha-D-glucosamine + diphosphate [RHEA:13509]
  Cofactors: Mg(2+)
  Location: Cytoplasm
  Function: Catalyzes the last two sequential reactions in the de novo biosynthetic pathway for UDP-N-acetylglucosamine (UDP-GlcNAc). The C-terminal domain catalyzes the transfer of acetyl group from acetyl coenzyme A to glucosamine-1-phosphate (GlcN-1-P) to produce N-acetylglucosamine-1-phosphate (GlcNAc-1-P), which is converted into UDP-GlcNAc by the transfer of uridine 5-monophosphate (from uridine 5-triphosphate), a reaction catalyzed by the N-terminal domain.
  Evidence for the pathway: by sequence model
